Proposed model of the vitamin D-dependent antimicrobial pathway
Vitamin D Every Day to Keep the Infection Away?. Juliana de Castro Kroner, et al. Nutrients. 2015 Jun;7(6):4170-4188. PMC4488779, F2

Proposed model of the vitamin D-dependent antimicrobial pathway. Toll-like receptor (TLR)-2/1 ligand, TLR-8 ligand (innate immune mechanisms), interferon-gamma (IFN-γ) and CD40 ligand (CD40L) (acquired immune mechanisms) induce antimicrobial response in human monocytes/macrophages through different signaling pathways; yet they converge on the upregulation of 25-hydroxyvitamin D-1-α-hydroxylase (CYP27B1) and vitamin D receptor (VDR). CYP27B1 hydroxylates 25-hydroxyvitamin D (25D) into the bioactive 1,25-dihydroxyvitamin D (1,25D), triggering VDR mediated upregulation of antimicrobial peptides (cathelicidin and human β-defensin 2 (DEFB4)), as well as nucleotide-binding oligomerization domain-containing protein 2 (NOD2), which indirectly contributes to further DEFB4 increase. At the same time, the 1,25D-bound VDR mediates downregulation of hepcidin (HAMP). HAMP favors the cellular export of iron and makes the intracellular compartment inconvenient for the survival/proliferation of pathogens. In addition, cathelicidin promotes autophagy, which enhances autophagolysosomal fusion and antimicrobial activity.

Text mining of the figure suggests these Homo sapiens genes: NOD2, HAMP, DBP, VDR, TLR2, TLR1, CD40
